Pathway figure: Drug Discovery of Plausible Lead Natural Compounds That Target the Insulin Signaling Pathway: Bioinformatics Approaches
Paper: Drug Discovery of Plausible Lead Natural Compounds That Target the Insulin Signaling Pathway: Bioinformatics Approaches. Siba Shanak, et al. Evid Based Complement Alternat Med. 2022;2022:2832889. PMC8958086, F1

Caption: Signaling pathways for insulin and contraction-stimulated GLUT4 translocation into muscle PM.
